12-Demethyl-11,12-dehydropaspaline (cpd31175) in ModelSEED biochemistry

formula C27H35NO2, charge 0, mass 405.2668; SMILES CC(C)(O)[C@@H]1CC=C2[C@H](CC[C@@]3(C)[C@H]2CC[C@H]2Cc4c([nH]c5ccccc45)[C@@]23C)O1; InChIKey FDYCJJJTQUSEOV-HEPDKZGESA-N

KEGG C20534

Formed in:
- NADPH + O2 + Paspaline B => H2O + NADP + Formate + 12-Demethyl-11,12-dehydropaspaline (rxn40177)
Consumed in:
- NADPH + O2 + H+ + 12-Demethyl-11,12-dehydropaspaline => H2O + NADP + beta-PC-M6 (rxn40178)
- 3 NADPH + 3 O2 + 3 H+ + 12-Demethyl-11,12-dehydropaspaline => 3 H2O + 3 NADP + Terpendole I (rxn40194)
- 12-Demethyl-11,12-dehydropaspaline <=> Terpendole B (rxn40328)